Organism: Homo sapiens

Regulation collected from pathway and interaction resources:
1. AR (Androgen receptor) regulates transcription of [this gene product] [HTRIdb; PMID 20610535]
2. FOXP3 (Forkhead box protein P3) regulates transcription of [this gene product] [HTRIdb; PMID 20554955]

Intercellular roles and location: intracellular, transmembrane

Target: CYSTM1
Identifier: Q9H1C7
Protein name: Cysteine-rich transmembrane module-containing protein 1